Relations of Homo sapiens USP30 in Comparative Toxicogenomics Database, through Pathway Commons

USP30 is affected by (-)-anisomycin [PMID 24247028]; N(alpha)-methyl-L-tryptophan [PMID 31054353]; acrylamide [PMID 32763439]; aflatoxin B1 [PMID 20106945, 22100608]; benzo[a]pyrene [PMID 26238291, 27901495, 32234424]; cadmium atom [PMID 35301059]; carbamazepine [PMID 25979313]; copper(II) sulfate [PMID 19549813]; cyclosporin A [PMID 20106945, 25562108]; deoxynivalenol [PMID 24247028]; doxorubicin [PMID 29803840]; ethyl methanesulfonate [PMID 23649840]; methyl methanesulfonate [PMID 23649840]; methylarsonous acid [PMID 23487506]; nickel atom [PMID 25583101]; paracetamol [PMID 25704631, 29067470]; trichostatin A [PMID 24935251]; urethane [PMID 28818685]; valproic acid [PMID 23179753, 24935251, 26272509, 28001369].